Type: chemical
Organism: Homo sapiens

Targets:
[this chemical] down-regulates AURKB by chemical inhibition. Other

Regulator: hesperadin
Identifier: CHEBI:70726